Reaction: 2 Na(+) (MNXM27) [side 1] + chloride (MNXM735978) [side 1] + L-arginine (MNXM739527) [side 1] = 2 Na(+) (MNXM27) [side 2] + chloride (MNXM735978) [side 2] + L-arginine (MNXM739527) [side 2]
Mass and charge balanced. Transport between compartments.
Compounds:
- Na(+) (MNXM27; chebi:29101), Na, charge 1, SMILES [Na+]
- chloride (MNXM735978; chebi:17996), Cl, charge -1, SMILES [Cl-]
- L-arginine (MNXM739527; chebi:32682), C6H15N4O2, charge 1, SMILES NC(=[NH2+])NCCC[C@H]([NH3+])C(=O)[O-]

The same reaction in each source database:
- BiGG: L-Arginine [cytosol] + Chloride [cytosol] + 2 Sodium [cytosol] = L-Arginine [extracellular] + Chloride [extracellular] + 2 Sodium [extracellular]
- Rhea: L-arginine(out) + chloride(out) + 2 Na(+)(out) = L-arginine(in) + chloride(in) + 2 Na(+)(in)
- VMH: 2 Sodium [extracellular] + L-arginine [extracellular] + Chloride [extracellular] => 2 Sodium [cytosol] + L-arginine [cytosol] + Chloride [cytosol]

Names: Transport of L-Arginine into the intestinal cells by ATB0 transporter

Source identifiers: BiGG ARGATB0tc, Rhea 71287, VMH ARGATB0tc
MetaNetX MNXR95939
